Category: Acrosome;Principal piece
Organism: Homo sapiens
Source: HPA subcellular, additional location

Members (10):
- H3-3A, H3-4, H3-5, H3-7, H3C11, H3C15, H3Y1, H3Y2, ODAD2, TP53I11